MNXR196820: reaction in the MetaNetX namespace

Reaction: 8-hydroxysalvigenin (MNXM73027) = salvigenin (MNXM81447)
Not balanced or not checked.
Compounds:
- 8-hydroxysalvigenin (MNXM73027; chebi:192704), C18H16O7, charge 0, SMILES COC1=CC=C(C2=CC(=O)C3=C(O2)C(O)=C(OC)C(OC)=C3O)C=C1
- salvigenin (MNXM81447; chebi:192703), C18H16O6, charge 0, SMILES COC1=CC=C(C2=CC(=O)C3=C(C=C(OC)C(OC)=C3O)O2)C=C1

The same reaction in each source database:
- ModelSEED rxn46055: 4H-1-Bbenzopyran-4-one, 5-hydroxy-6,7-dimethoxy-2-(4-methoxyphenyl)- = 4H-1-benzopyran-4-one, 5,8-dihydroxy-6,7-dimethoxy-2-(4-methoxyphenyl)-
